EC 5.1.1.10: amino-acid racemase (BRENDA) (part 3 of 4)
Reaction: an L-amino acid = a D-amino acid

kcat:
- N-Succinyl-L-Cys, low specific rotation prevented kinetic analysis; Geobacillus kaustophilus [Sakai 2006]
- N-Succinyl-L-Thr, low specific rotation prevented kinetic analysis; Geobacillus kaustophilus [Sakai 2006]
- no activity with N-Succinyl-L-Pro; Geobacillus kaustophilus [Sakai 2006]
- 0.0013 s-1 for L-lysine (pH 8.5, 37°C, recombinant enzyme); Bacillus subtilis [Miyamoto 2017]
- 0.0037 s-1 for D-Lysine (pH 8.5, 37°C, recombinant enzyme); Bacillus subtilis [Miyamoto 2017]
- 0.014 s-1 for N-Succinyl-L-Arg; Geobacillus kaustophilus [Sakai 2006]
- 0.06 s-1 for N-acetyl-L-asparagine; Geobacillus kaustophilus [Pozo-Dengra 2009b]
- 0.07 s-1 for N-acetyl-D-asparagine; Geobacillus kaustophilus [Pozo-Dengra 2009b]
- 0.071 s-1 for N-Succinyl-L-Asp; Geobacillus kaustophilus [Sakai 2006]
- 0.073 s-1 for N-Succinyl-L-Glu; Geobacillus kaustophilus [Sakai 2006]
- 0.09 s-1 for N-acetyl-D-tryptophan; Geobacillus kaustophilus [Pozo-Dengra 2009b]
- 0.15 s-1 for N-acetyl-L-tryptophan; Geobacillus kaustophilus [Pozo-Dengra 2009b]
- 0.8 s-1 for N-acetyl-D-alanine; Geobacillus kaustophilus [Pozo-Dengra 2009b]
- 10 s-1 for N-acetyl-D-phenylalanine; Geobacillus kaustophilus [Pozo-Dengra 2009b]
- 14.5 s-1 for D-serine (pH 8.0, 37°C, presence of 1 mM ATP, racemization reaction); Mus musculus [Strisovsky 2005]
- 15 s-1 for N-succinyl-D-alanine; Geobacillus kaustophilus [Pozo-Dengra 2009b]
- 16 s-1 for N-acetyl-L-phenylalanine; Geobacillus kaustophilus [Pozo-Dengra 2009b]
- 17 s-1 for N-Succinyl-L-Leu; Geobacillus kaustophilus [Sakai 2006]
- 1830 s-1 for D-alanine (pH 10.0, 35°C, recombinant His-tagged enzyme); Latilactobacillus sakei [Kato 2018]
- 19 s-1 for N-succinyl-L-Phe; Geobacillus kaustophilus [Sakai 2006]
- 2 s-1 for N-acetyl-L-alanine; Geobacillus kaustophilus [Pozo-Dengra 2009b]
- 2 s-1 for N-carbamoyl-D-methionine; Geobacillus kaustophilus [Pozo-Dengra 2009b]
- 2 s-1 for N-carbamoyl-L-methionine; Geobacillus kaustophilus [Pozo-Dengra 2009b]
- 2 s-1 for N-succinyl-D-phenylalanine; Geobacillus kaustophilus [Pozo-Dengra 2009b]
- 2 s-1 for N-succinyl-L-His; Geobacillus kaustophilus [Sakai 2006]
- 2.1 s-1 for N-Succinyl-L-Lys; Geobacillus kaustophilus [Sakai 2006]
- 2.5 s-1 for N-Succinyl-L-Asn; Geobacillus kaustophilus [Sakai 2006]
- 20 s-1 for N-acetyl-D-methionine; Geobacillus kaustophilus [Pozo-Dengra 2009b]
- 22 s-1 for N-acetyl-L-methionine; Geobacillus kaustophilus [Pozo-Dengra 2009b]
- 2310 s-1 for L-alanine (pH 10.0, 35°C, recombinant His-tagged enzyme); Latilactobacillus sakei [Kato 2018]
- 3.8 s-1 for L-serine (pH 8.0, 37°C, presence of 1 mM ATP, racemization reaction); Mus musculus [Strisovsky 2005]
- 35 s-1 for N-succinyl-L-Ile; Geobacillus kaustophilus [Sakai 2006]
- 43 s-1 for N-succinyl-L-alanine; Geobacillus kaustophilus [Pozo-Dengra 2009b]
- 45 s-1 for N-succinyl-L-Ser; Geobacillus kaustophilus [Sakai 2006]
- 5 s-1 for N-succinyl-L-phenylalanine; Geobacillus kaustophilus [Pozo-Dengra 2009b]
- 52 s-1 for N-succinyl-L-Tyr; Geobacillus kaustophilus [Sakai 2006]
- 53 s-1 for N-Succinyl-L-Met; Geobacillus kaustophilus [Sakai 2006]
- 7.9 s-1 for N-succinyl-L-Trp; Geobacillus kaustophilus [Sakai 2006]
- 89 s-1 for N-succinyl-L-Ala; Geobacillus kaustophilus [Sakai 2006]
- 9 s-1 for N-Succinyl-L-Gln; Geobacillus kaustophilus [Sakai 2006]
- 92 s-1 for N-succinyl-L-Val; Geobacillus kaustophilus [Sakai 2006]

kcat/KM:
- 0.000047 mM-1 s-1 for L-lysine (pH 8.5, 37°C, recombinant enzyme); Bacillus subtilis [Miyamoto 2017]
- 0.000054 mM-1 s-1 for D-Lysine (pH 8.5, 37°C, recombinant enzyme); Bacillus subtilis [Miyamoto 2017]
- 0.002 mM-1 s-1 for N-acetyl-L-asparagine; Geobacillus kaustophilus [Pozo-Dengra 2009b]
- 0.004 mM-1 s-1 for N-acetyl-D-asparagine; Geobacillus kaustophilus [Pozo-Dengra 2009b]
- 0.039 mM-1 s-1 for N-acetyl-L-alanine; Geobacillus kaustophilus [Pozo-Dengra 2009b]
- 0.047 mM-1 s-1 for N-acetyl-D-alanine; Geobacillus kaustophilus [Pozo-Dengra 2009b]
- 0.06 mM-1 s-1 for N-acetyl-L-tryptophan; Geobacillus kaustophilus [Pozo-Dengra 2009b]
- 0.061 mM-1 s-1 for N-acetyl-D-tryptophan; Geobacillus kaustophilus [Pozo-Dengra 2009b]
- 0.159 mM-1 s-1 for L-Ala (pH 7.0, 80°C); Pyrococcus horikoshii [Kawakami 2017]
- 0.159 mM-1 s-1 for L-alanine (pH 7.0, 80°C, recombinant enzyme); Pyrococcus horikoshii [Kawakami 2017]
- 0.37 mM-1 s-1 for N-acetyl-L-phenylalanine; Geobacillus kaustophilus [Pozo-Dengra 2009b]
- 0.467 mM-1 s-1 for N-acetyl-D-phenylalanine; Geobacillus kaustophilus [Pozo-Dengra 2009b]
- 0.75 mM-1 s-1 for D-alanine (pH 7.0, 80°C, recombinant enzyme); Pyrococcus horikoshii [Kawakami 2017]
- 0.95 mM-1 s-1 for D-Ala (pH 7.0, 80°C); Pyrococcus horikoshii [Kawakami 2017]
- 1.1 mM-1 s-1 for N-carbamoyl-L-methionine; Geobacillus kaustophilus [Pozo-Dengra 2009b]
- 1.2 mM-1 s-1 for N-carbamoyl-D-methionine; Geobacillus kaustophilus [Pozo-Dengra 2009b]
- 1.31 mM-1 s-1 for D-Trp (pH 7.0, 80°C); Pyrococcus horikoshii [Kawakami 2017]
- 1.31 mM-1 s-1 for D-tryptophan (pH 7.0, 80°C, recombinant enzyme); Pyrococcus horikoshii [Kawakami 2017]
- 1.97 mM-1 s-1 for L-Val (pH 7.0, 80°C); Pyrococcus horikoshii [Kawakami 2017]
- 1.97 mM-1 s-1 for L-valine (pH 7.0, 80°C, recombinant enzyme); Pyrococcus horikoshii [Kawakami 2017]
- 11 mM-1 s-1 for L-Phe (pH 7.0, 80°C); Pyrococcus horikoshii [Kawakami 2017]
- 11 mM-1 s-1 for L-phenylalanine (pH 7.0, 80°C, recombinant enzyme); Pyrococcus horikoshii [Kawakami 2017]
- 11.4 mM-1 s-1 for L-Tyr (pH 7.0, 80°C); Pyrococcus horikoshii [Kawakami 2017]
- 11.4 mM-1 s-1 for L-tyrosine (pH 7.0, 80°C, recombinant enzyme); Pyrococcus horikoshii [Kawakami 2017]
- 11.9 mM-1 s-1 for L-Leu (pH 7.0, 80°C); Pyrococcus horikoshii [Kawakami 2017]
- 11.9 mM-1 s-1 for L-leucine (pH 7.0, 80°C, recombinant enzyme); Pyrococcus horikoshii [Kawakami 2017]
- 119 mM-1 s-1 for N-succinyl-D-alanine; Geobacillus kaustophilus [Pozo-Dengra 2009b]
- 12.2 mM-1 s-1 for D-alanine (pH 10.0, 35°C, recombinant His-tagged enzyme); Latilactobacillus sakei [Kato 2018]
- 12.7 mM-1 s-1 for D-Met (pH 7.0, 80°C); Pyrococcus horikoshii [Kawakami 2017]
- 12.7 mM-1 s-1 for D-methionine (pH 7.0, 80°C, recombinant enzyme); Pyrococcus horikoshii [Kawakami 2017]
- 13.7 mM-1 s-1 for L-alanine (pH 10.0, 35°C, recombinant His-tagged enzyme); Latilactobacillus sakei [Kato 2018]
- 18.4 mM-1 s-1 for D-Leu (pH 7.0, 80°C); Pyrococcus horikoshii [Kawakami 2017]
- 18.4 mM-1 s-1 for D-leucine (pH 7.0, 80°C, recombinant enzyme); Pyrococcus horikoshii [Kawakami 2017]
- 19.9 mM-1 s-1 for D-Phe (pH 7.0, 80°C); Pyrococcus horikoshii [Kawakami 2017]
- 19.9 mM-1 s-1 for D-phenylalanine (pH 7.0, 80°C, recombinant enzyme); Pyrococcus horikoshii [Kawakami 2017]
- 2.39 mM-1 s-1 for L-Trp (pH 7.0, 80°C); Pyrococcus horikoshii [Kawakami 2017]
- 2.39 mM-1 s-1 for L-tryptophan (pH 7.0, 80°C, recombinant enzyme); Pyrococcus horikoshii [Kawakami 2017]
- 2.67 mM-1 s-1 for D-Val (pH 7.0, 80°C); Pyrococcus horikoshii [Kawakami 2017]
- 2.67 mM-1 s-1 for D-valine (pH 7.0, 80°C, recombinant enzyme); Pyrococcus horikoshii [Kawakami 2017]
- 2.8 mM-1 s-1 for N-acetyl-L-methionine; Geobacillus kaustophilus [Pozo-Dengra 2009b]
- 3 mM-1 s-1 for N-acetyl-D-methionine; Geobacillus kaustophilus [Pozo-Dengra 2009b]
- 35.1 mM-1 s-1 for N-succinyl-L-phenylalanine; Geobacillus kaustophilus [Pozo-Dengra 2009b]
- 352 mM-1 s-1 for N-succinyl-L-alanine; Geobacillus kaustophilus [Pozo-Dengra 2009b]
- 38.1 mM-1 s-1 for N-succinyl-D-phenylalanine; Geobacillus kaustophilus [Pozo-Dengra 2009b]
- 4.12 mM-1 s-1 for D-Ile (pH 7.0, 80°C); Pyrococcus horikoshii [Kawakami 2017]
- 4.12 mM-1 s-1 for D-isoleucine (pH 7.0, 80°C, recombinant enzyme); Pyrococcus horikoshii [Kawakami 2017]
- 5.5 mM-1 s-1 for L-Ile (pH 7.0, 80°C); Pyrococcus horikoshii [Kawakami 2017]
- 5.5 mM-1 s-1 for L-isoleucine (pH 7.0, 80°C, recombinant enzyme); Pyrococcus horikoshii [Kawakami 2017]
- 5.69 mM-1 s-1 for D-Tyr (pH 7.0, 80°C); Pyrococcus horikoshii [Kawakami 2017]
- 5.69 mM-1 s-1 for D-tyrosine (pH 7.0, 80°C, recombinant enzyme); Pyrococcus horikoshii [Kawakami 2017]
- 8.26 mM-1 s-1 for L-Met (pH 7.0, 80°C); Pyrococcus horikoshii [Kawakami 2017]
- 8.26 mM-1 s-1 for L-methionine (pH 7.0, 80°C, recombinant enzyme); Pyrococcus horikoshii [Kawakami 2017]

Specific activity:
- wildtype BAR, specific activity for L-Lys 100%, L-Arg 65%, L-Ala 33%, L-Ser 20%, L-Met 14%, L-Cys 14%, L-Leu 3.3%, L-His 1.6%, L-Phe 0.29%, L-Pro 0.1.3%, L-Thr 0.069%, L-Asn 0.054%, L-Asp 0.01%, L-Trp 0.006%, L-Val 0.003%; Pseudomonas putida [Kino 2007]
- 0.00588 µmol/min/mg (substrate Trp, wildtype BAR); Pseudomonas putida [Kino 2007]
- 0.00706 µmol/min/mg (substrate Phe, mutant Y396C); Pseudomonas putida [Kino 2007]
- 0.00782 µmol/min/mg (substrate Ala, wildtype BAR); Pseudomonas putida [Kino 2007]
- 0.00838 µmol/min/mg (substrate Phe, wildtype BAR); Pseudomonas putida [Kino 2007]
- 0.0121 µmol/min/mg (substrate Ala, mutant I83L, D361V, Y396C); Pseudomonas putida [Kino 2007]
- 0.0141 µmol/min/mg (substrate Ala, mutant Y293A, Y301S, Y396C); Pseudomonas putida [Kino 2007]
- 0.0144 µmol/min/mg (substrate Ala, mutant L126H, Y396C); Pseudomonas putida [Kino 2007]
- 0.0249 µmol/min/mg (substrate Phe, mutant Y293A, Y301S, Y396C); Pseudomonas putida [Kino 2007]
- 0.0257 µmol/min/mg (substrate Phe, mutant I83L, D361V, Y396C); Pseudomonas putida [Kino 2007]
- 0.026 µmol/min/mg (substrate Ala, mutant I384M); Pseudomonas putida [Kino 2007]
- 0.0267 µmol/min/mg (substrate Trp, mutant Y293A, Y301S, Y396C); Pseudomonas putida [Kino 2007]
- 0.0303 µmol/min/mg (substrate Trp, mutant I83L, D361V, Y396C); Pseudomonas putida [Kino 2007]
- 0.03215 µmol/min/mg (substrate Lys, mutant Y396C); Pseudomonas putida [Kino 2007]
- 0.0436 µmol/min/mg (substrate Phe, mutant L126H, Y396C); Pseudomonas putida [Kino 2007]
- 0.0487 µmol/min/mg (substrate Trp, mutant Y396C); Pseudomonas putida [Kino 2007]
- 0.0524 µmol/min/mg (substrate Trp, mutant L126H, Y396C); Pseudomonas putida [Kino 2007]
- 0.0744 µmol/min/mg (substrate Phe, mutant I384M); Pseudomonas putida [Kino 2007]
- 0.1 µmol/min/mg (purified recombinant mutant R174A, pH 7.0, 37°C, substrate L-serine); Pseudomonas putida [Kuan 2018]
- 0.12 µmol/min/mg (purified recombinant mutant R174K, pH 7.0, 37°C, substrate L-alanine); Pseudomonas putida [Kuan 2018]
- 0.12 µmol/min/mg (purified recombinant mutant R174K, pH 7.0, 37°C, substrate L-methionine); Pseudomonas putida [Kuan 2018]
- 0.124 µmol/min/mg (substrate Trp, mutant I384M); Pseudomonas putida [Kino 2007]
- 0.132 µmol/min/mg (substrate Lys, wildtype BAR); Pseudomonas putida [Kino 2007]
- 0.15 µmol/min/mg (purified recombinant mutant R174A, pH 7.0, 37°C, substrate L-asparagine); Pseudomonas putida [Kuan 2018]
- 0.223 µmol/min/mg (substrate Lys, mutant I384M); Pseudomonas putida [Kino 2007]
- 0.3 µmol/min/mg (purified recombinant mutant R174K, pH 7.0, 37°C, substrate L-serine); Pseudomonas putida [Kuan 2018]
- 0.36 µmol/min/mg (purified recombinant mutant R174A, pH 7.0, 37°C, substrate L-methionine); Pseudomonas putida [Kuan 2018]
- 0.458 µmol/min/mg (substrate Lys, mutant Y293A, Y301S, Y396C); Pseudomonas putida [Kino 2007]
- 0.473 µmol/min/mg (substrate Lys, mutant I83L, D361V, Y396C); Pseudomonas putida [Kino 2007]
- 0.477 µmol/min/mg (substrate Lys, mutant L126H, Y396C); Pseudomonas putida [Kino 2007]
- 0.62 µmol/min/mg (purified recombinant mutant R174A, pH 7.0, 37°C, substrate L-arginine); Pseudomonas putida [Kuan 2018]
- 0.64 µmol/min/mg (purified recombinant mutant R174A, pH 7.0, 37°C, substrate L-lysine); Pseudomonas putida [Kuan 2018]
- 0.82 µmol/min/mg (purified recombinant mutant R174K, pH 7.0, 37°C, substrate L-asparagine); Pseudomonas putida [Kuan 2018]
- 0.825 µmol/min/mg (substrate Ala, mutant Y396C); Pseudomonas putida [Kino 2007]
- 10.5 µmol/min/mg (substrate: D-Met, pH 8.0, 80°C); Pyrococcus horikoshii [Kawakami 2015]
- 105 µmol/min/mg (purified enzyme, substrate D-2-aminohexano-6-lactam, pH 7.0, 30°C); Sinorhizobium meliloti [Payoungkiattikun 2015]
- 107 µmol/min/mg (purified enzyme, substrate L-2-aminohexano-6-lactam, pH 7.0, 30°C); Sinorhizobium meliloti [Payoungkiattikun 2015]
- 1072 µmol/min/mg (purified enzyme, substrate D-2-aminohexano-6-lactam, pH 7.0, 30°C); Sinorhizobium medicae [Payoungkiattikun 2015]
- 11 µmol/min/mg (purified enzyme, substrate L-2-aminohexano-6-lactam, pH 7.0, 30°C); Brucella anthropi [Payoungkiattikun 2015]
- 1120 µmol/min/mg (recombinant protein); Pseudomonas taetrolens [Matsui 2009]
- 1224 µmol/min/mg (purified recombinant wild-type enzyme, pH 7.0, 37°C, substrate L-arginine); Pseudomonas putida [Kuan 2018]
- 1225 µmol/min/mg (purified enzyme, substrate D-2-aminohexano-6-lactam, pH 8.0, 30°C); Brucella anthropi [Payoungkiattikun 2015]
- 1250 µmol/min/mg (L-Lys as substrate); Aeromonas caviae [Inagaki 1987, Inagaki 1984]
- 133 µmol/min/mg (purified enzyme, substrate D-2-aminohexano-6-lactam, pH 7.0, 30°C); Mesorhizobium opportunistum [Payoungkiattikun 2015]
- 1423 µmol/min/mg (purified recombinant wild-type enzyme, pH 7.0, 37°C, substrate L-lysine); Pseudomonas putida [Kuan 2018]
- 15.6 µmol/min/mg (substrate: D-Leu, pH 8.0, 80°C); Pyrococcus horikoshii [Kawakami 2015]
- 182 µmol/min/mg (purified enzyme, substrate L-2-aminohexano-6-lactam, pH 7.0, 30°C); Glutamicibacter nicotianae [Payoungkiattikun 2015]
- 2 µmol/min/mg (substrate: D-Ala, pH 8.0, 80°C); Pyrococcus horikoshii [Kawakami 2015]
- 2.46 µmol/min/mg (purified recombinant mutant R174K, pH 7.0, 37°C, substrate L-lysine); Pseudomonas putida [Kuan 2018]
- 20 µmol/min/mg (purified enzyme, substrate L-2-aminohexano-6-lactam, pH 7.0, 30°C); Mycolicibacterium vanbaalenii [Payoungkiattikun 2015]
- 209 µmol/min/mg (purified recombinant wild-type enzyme, pH 7.0, 37°C, substrate L-serine); Pseudomonas putida [Kuan 2018]
- 22.7 µmol/min/mg (substrate: D-Phe, pH 8.0, 80°C); Pyrococcus horikoshii [Kawakami 2015]
- 256 µmol/min/mg (purified recombinant wild-type enzyme, pH 7.0, 37°C, substrate L-methionine); Pseudomonas putida [Kuan 2018]
- 260 µmol/min/mg (purified enzyme, substrate D-2-aminohexano-6-lactam, pH 7.0, 30°C); Sinorhizobium meliloti [Payoungkiattikun 2015]
- 3.22 µmol/min/mg (purified recombinant mutant R174K, pH 7.0, 37°C, substrate L-arginine); Pseudomonas putida [Kuan 2018]
- 3.9 µmol/min/mg (substrate: D-Val, pH 8.0, 80°C); Pyrococcus horikoshii [Kawakami 2015]
- 39 µmol/min/mg (purified enzyme, substrate L-2-aminohexano-6-lactam, pH 7.0, 30°C); Mesorhizobium opportunistum [Payoungkiattikun 2015]
- 422 µmol/min/mg (purified enzyme, substrate D-2-aminohexano-6-lactam, pH 7.0, 30°C); Glutamicibacter nicotianae [Payoungkiattikun 2015]
- 443 µmol/min/mg (purified enzyme, substrate L-2-aminohexano-6-lactam, pH 7.0, 30°C); Achromobacter obae [Payoungkiattikun 2015]
- 444 µmol/min/mg (purified enzyme, substrate L-2-aminohexano-6-lactam, pH 8.0, 30°C); Brucella anthropi [Payoungkiattikun 2015]
- 47 µmol/min/mg (purified enzyme, substrate D-2-aminohexano-6-lactam, pH 7.0, 30°C); Janibacter sp. HTCC2649 [Payoungkiattikun 2015]
- 520 µmol/min/mg (purified enzyme, substrate L-2-aminohexano-6-lactam, pH 7.0, 30°C); Sinorhizobium medicae [Payoungkiattikun 2015]
- 56 µmol/min/mg (purified recombinant wild-type enzyme, pH 7.0, 37°C, substrate L-alanine); Pseudomonas putida [Kuan 2018]
- 627 µmol/min/mg (purified enzyme, substrate D-2-aminohexano-6-lactam, pH 7.0, 30°C); Achromobacter obae [Payoungkiattikun 2015]
- 63 µmol/min/mg (purified enzyme, substrate D-2-aminohexano-6-lactam, pH 7.0, 30°C); Brucella anthropi [Payoungkiattikun 2015]
- 63 µmol/min/mg (purified enzyme, substrate L-2-aminohexano-6-lactam, pH 7.0, 30°C); Janibacter sp. HTCC2649 [Payoungkiattikun 2015]
- 651 µmol/min/mg; Pseudomonas putida [Asano 1988]
- 68 µmol/min/mg (purified enzyme, substrate L-2-aminohexano-6-lactam, pH 7.0, 30°C); Sinorhizobium meliloti [Payoungkiattikun 2015]
- 681 µmol/min/mg (purified enzyme, substrate L-2-aminohexano-6-lactam, pH 7.5, 30°C); Citreicella sp. SE45 [Payoungkiattikun 2015]
- 7.5 µmol/min/mg (purified recombinant wild-type enzyme, pH 7.0, 37°C, substrate L-asparagine); Pseudomonas putida [Kuan 2018]
- 708.4 µmol/min/mg; Pseudomonas putida [Soda 1971]
- 708.4 µmol/min/mg (L-Met as substrate); Pseudomonas putida [Soda 1969]
- 772 µmol/min/mg (purified enzyme, substrate D-2-aminohexano-6-lactam, pH 7.5, 30°C); Citreicella sp. SE45 [Payoungkiattikun 2015]
- 920 µmol/min/mg (L-Lys as substrate); Pseudomonas putida [Lim 1993]
- 94 µmol/min/mg (purified enzyme, substrate D-2-aminohexano-6-lactam, pH 7.0, 30°C); Mycolicibacterium vanbaalenii [Payoungkiattikun 2015]

Function:
- analysis of the structure-function relationship, overview. Lys241 is a key amino acid residue, active site structure of ACL racemase. The substrate binding site is typically located between Trp49 and Tyr137. Lys241 Nepsilon is considered to be important for recognizing the carbonyl O of the substrate. Lys241 also forms a salt bridge with Glu396. Asp210 and Lys267 are two plausible acid/base catalytic candidate residues, situated on the re and si faces of the pyridoxal 5'-phosphate ring, respectively. The racemization of ACL racemase proceeds via a two-base mechanism; Achromobacter obae [Payoungkiattikun 2015]
- conformational structure modeling of RacX based on the structure of Asp racemase from Pyrococcus horikoshi, PDB ID 1JFL; Bacillus subtilis [Miyamoto 2017]
- structural modeling of Ls-MalY, structure comparisons, overview; Latilactobacillus sakei [Kato 2018]
- evolution (the enzyme belongs to the fold-type I PLP-dependent enzyme family); Achromobacter obae [Payoungkiattikun 2015]
- malfunction (the mutation of either Asp210 or Lys267 to alanine abolish the racemization activity for 2-aminohexano-6-lactam); Achromobacter obae [Payoungkiattikun 2015]
- metabolism (the enzyme is likely responsible for utilization of D-amino acids for growth); Pyrococcus horikoshii [Kawakami 2015]
- physiological function (enzyme AAR is responsible for D-amino acid utilization in Pyrococcus horikoshii); Pyrococcus horikoshii [Kawakami 2015]

Expression:
- up-regulated (activity is enhanced in cells grown in the medium supplemented with D-amino acids especially D-allo-Ile); Pyrococcus horikoshii [Kawakami 2015]

Localisation:
- cytoplasm; Aeromonas caviae [Inagaki 1984]
- periplasm; Pseudomonas taetrolens [Matsui 2009]

Source tissue:
- strain LK-145 is isolated from a Japanese sake seller as a high D-amino acid producer, and strain LT-13 is isolated from Moto, a starter of sake, as a low D-amino acid producer, using a medium of amylase digested rice as a carbon source; Latilactobacillus sakei [Kato 2018]
- atrial gland; Aplysia californica [Wang 2011]
- brain; Mus musculus, Homo sapiens [Neidle 2002, Nagayoshi 2005]
- buccal muscle; Aplysia californica [Wang 2011]
- central nervous system (DAR1 is localized to the medial region of the cerebral ganglion where the F- and C-clusters are situated); Aplysia californica [Wang 2011]
- liver; Aplysia californica [Wang 2011]
- mouth; Aplysia californica [Wang 2011]
- muscle; Aplysia californica [Wang 2011]
- ovotestis; Aplysia californica [Wang 2011]

Post-translational modification:
- proteolytic modification (N-terminal signal sequence is cleaved off); Pseudomonas taetrolens [Matsui 2009]

Variants:
- for D-lysine production, a two-step process for D-lysine production from L-lysine by the successive microbial racemization and asymmetric degradation with lysine racemase and decarboxylase is developed. Enzyme AAR is not a suitable candidate compared to enzyme Lyr (EC 5.1.1.5) from Proteus mirabilis; Lacticaseibacillus paracasei [Wang 2016]
- random mutagenesis on bar gene is performed to obtain mutant BAR derivates with high activity for Trp. Five positive mutant are isolated after the two-step-screening of the randomly mutated BAR; Pseudomonas putida [Kino 2007]
- substitutions at Y396 and I384 increases the Trp specific racemization activity and the racemazation activity for overall amino acids, respectively; Pseudomonas putida [Kino 2007]
- H152S (ratio of elimination reaction to racemization is 1.4 compared to 3.7 in wild-type); Mus musculus [Foltyn 2005]
- I384M (I384M mutant BAR shows the highest activity for Trp. Using I384M mutant BAR the proportion of D-Trp reaches 43% while wildtype BAR racemizes only 6% of initial L-Trp); Pseudomonas putida [Kino 2007]
- I384M (specific activity: 0.124 (substrate Trp), 0.0744 (substrate Phe), 0.223 (substrate Lys), 0.026 (substrate Ala)); Pseudomonas putida [Kino 2007]
- I83L/D361V/Y396C (specific activity: 0.0303 (substrate Trp), 0.0257 (substrate Phe), 0.473 (substrate Lys), 0.0121 (substrate Ala)); Pseudomonas putida [Kino 2007]
- K233A (site-directed mutagenesis); Latilactobacillus sakei [Kato 2018]
- L126H/Y396C (specific activity: 0.0524 (substrate Trp), 0.0436 (substrate Phe), 0.477 (substrate Lys), 0.0144 (substrate Ala)); Pseudomonas putida [Kino 2007]
- N154F (ratio of elimination reaction to racemization is 0.33 compared to 3.7 in wild-type); Mus musculus [Foltyn 2005]
- P153S (ratio of elimination reaction to racemization is 0.24 compared to 3.7 in wild-type); Mus musculus [Foltyn 2005]
- Q155D (ratio of elimination reaction to racemization is 0.25 compared to 3.7 in wild-type); Mus musculus [Foltyn 2005]
- R174A (site-directed mutagenesis, the mutant shows highly reduced activity compared to the wild-type enzyme); Pseudomonas putida [Kuan 2018]
- R174K (site-directed mutagenesis, the mutant shows highly reduced activity compared to the wild-type enzyme. Mutant Bsar-R174K shows no deleterious effects on the transgenic plants and broad range amino acid racemase activity, might serve as a good selection marker); Pseudomonas putida [Kuan 2018]
- Y123A (site-directed mutagenesis); Latilactobacillus sakei [Kato 2018]
- Y293A/Y301S/Y396C (specific activity: 0.0267 (substrate Trp), 0.0249 (substrate Phe), 0.458 (substrate Lys), 0.0141 (substrate Ala)); Pseudomonas putida [Kino 2007]
- Y396C (specific activity: 0.0487 (substrate Trp), 0.00706 (substrate Phe), 0.03215 (substrate Lys), 0.825 (substrate Ala)); Pseudomonas putida [Kino 2007]

Subunits:
- peptide mass fingerprinting analysis; Pyrococcus horikoshii [Kawakami 2015]
- quaternary structure analysis of the enzyme using BN-PAGE, overview; Escherichia coli, Bacillus subtilis [Miyamoto 2017]
- structural modeling of Ls-MalY, structure comparisons, overview; Latilactobacillus sakei [Kato 2018]
- x * 36121, MALDI-MS, x * 36123, calculated; Mus musculus [Strisovsky 2005]
- x * 42000, SDS-PAGE; Pseudomonas putida [Roise 1984]
- x * 43000, recombinant enzyme, SDS-PAGE; Lacticaseibacillus paracasei [Wang 2016]
- x * 45000, SDS-PAGE; Pseudomonas putida [Asano 1988]
- x * 52392, calculated from sequence; Pyrococcus horikoshii [Kawakami 2015]
- dimer (2 * 37000, SDS-PAGE); Mus musculus [Strisovsky 2003]
- dimer (2 * 40000, SDS-PAGE); Aeromonas caviae [Inagaki 1987, Reynolds 1991, Inagaki 1984]
- dimer (2 * 41000, SDS-PAGE); Pseudomonas putida [Lim 1993]
- dimer (2 * 41500 Da); Pseudomonas taetrolens [Matsui 2009]
- dimer (2 * 52100, SDS-PAGE); Pyrococcus horikoshii [Kawakami 2017]
- homodimer (2 * 35400, calculated from amino acid sequence); Aplysia californica [Wang 2011]
- homodimer (2 * 36000, SDS-PAGE); Aplysia californica [Wang 2011]
- homodimer (2 * 45000 Da, SDS-PAGE); Pseudomonas putida [Würges 2009]
- homodimer (2 * 55800, recombinant enzyme, SDS-PAGE, 2 * 52100, about, sequence calculation); Pyrococcus horikoshii [Kawakami 2017]
- homohexamer (6 * 46000, recombinant His6-tagged enzyme, SDS-PAGE); Latilactobacillus sakei [Kato 2018]
- homotetramer (4 * 43000, SDS-PAGE); Geobacillus kaustophilus [Pozo-Dengra 2009b]
- tetramer (gel filtration and analytical ultracentrifugation. Tetrameric structure in the absence or presence of Co2+, 4 * 42300 Da); Geobacillus kaustophilus [Pozo-Dengra 2009a]

Molecular weight:
- 110000 Da; Pseudomonas putida [Adams 1972]
- 110000 Da (gel filtration); Pseudomonas putida [Roise 1984]
- 110000 Da (sedimentation equilibrium method); Pseudomonas putida [Soda 1969]
- 150000 Da (gel filtration, tetramer); Geobacillus kaustophilus [Pozo-Dengra 2009b]
- 170000 Da (tetramer, analytical ultracentrifugation); Geobacillus kaustophilus [Pozo-Dengra 2009a]
- 177300 Da (tetramer, gel filtration); Geobacillus kaustophilus [Pozo-Dengra 2009a]
- 281000 Da (recombinant His6-tagged enzyme, gel filtration); Latilactobacillus sakei [Kato 2018]
- 35400 Da (2 * 35400, calculated from amino acid sequence); Aplysia californica [Wang 2011]
- 36000 Da (2 * 36000, SDS-PAGE); Aplysia californica [Wang 2011]
- 36121 Da (x * 36121, MALDI-MS, x * 36123, calculated); Mus musculus [Strisovsky 2005]
- 36123 Da (x * 36121, MALDI-MS, x * 36123, calculated); Mus musculus [Strisovsky 2005]
- 37000 Da (2 * 37000, SDS-PAGE); Mus musculus [Strisovsky 2003]
- 40000 Da (2 * 40000, SDS-PAGE); Aeromonas caviae [Inagaki 1987, Reynolds 1991, Inagaki 1984]
- 41000 Da (2 * 41000, SDS-PAGE); Pseudomonas putida [Lim 1993]
- 41500 Da (calculated from cDNA); Pseudomonas taetrolens [Matsui 2009]
- 42000 Da (x * 42000, SDS-PAGE); Pseudomonas putida [Roise 1984]
- 42300 Da (molecular weight of monomeric subunit, SDS-PAGE); Geobacillus kaustophilus [Pozo-Dengra 2009a]
- 43000 Da (SDS-PAGE); Geobacillus kaustophilus [Pozo-Dengra 2009b]
- 45000 Da (SDS-PAGE); Pseudomonas putida [Kino 2007, Würges 2009]
- 45000 Da (x * 45000, SDS-PAGE); Pseudomonas putida [Asano 1988]
- 52392 Da (calculated from sequence); Pyrococcus horikoshii [Kawakami 2015]
- 55000 Da (isoforms A and B, gel filtration); Mus musculus [Neidle 2002]
- 57000 Da (gel filtration); Aplysia californica [Wang 2011]
- 62000-65000 Da (gel filtration); Pseudomonas putida [Asano 1988]
- 73000 Da (gel filtration); Aeromonas caviae [Inagaki 1987, Inagaki 1984]
- 76000 Da (sedimentation equilibrium method); Aeromonas caviae [Inagaki 1987, Inagaki 1984]
- 78000 Da (gel filtration); Mus musculus [Strisovsky 2003]
- 80000 Da; Aeromonas caviae [Inagaki 1984]
- 82000 Da (gel filtration); Pseudomonas putida [Lim 1993]
- 84000 Da (gel filtration); Pseudomonas taetrolens [Matsui 2009]
- 91000 Da (gel filtration); Pyrococcus horikoshii [Kawakami 2017]
- 91000 Da (recombinant enzyme, gel filtration); Pyrococcus horikoshii [Kawakami 2017]

References:
[Soda 1969] Soda, K.; Osumi, T. Crystalline amino acid racemase with low substrate specificity (1969), Biochem. Biophys. Res. Commun., 35, 363-368.
[Soda 1971] Soda, K.; Osumi, T. Amino acid racemase (Pseudomonas striata) (1971), Methods Enzymol., 17, 629-636.
[Roise 1984] Roise, D.; Soda, K.; Yagi, T.; Walsh, C.T. Inactivation of the Pseudomonas striata broad specificity amino acid racemase by D and L isomers of beta-substituted alanines: kinetics, stoichiometry, active site peptide, and mechanistic studies (1984), Biochemistry, 23, 5195-5201.
[Inagaki 1987] Inagaki, K.; Tanizawa, K.; Tanaka, H.; Soda, K. Purification and characterization of amino acid racemase with very broad substrate specificity from Aeromonas caviae (1987), Agric. Biol. Chem., 51, 173-180.
[Lim 1993] Lim, Y.H.; Yokoigawa, K.; Esaki, N.; Soda, K. A new amino acid racemase with threonine alpha-epimerase activity from Pseudomonas putida: purification and characterization (1993), J. Bacteriol., 175, 4213-4217.
[Asano 1988] Asano, Y.; Endo, K. Amino acid racemase with broad substrate specificity, its properties and use in phenylalanine racemization (1988), Appl. Microbiol. Biotechnol., 29, 523-527.
[Reynolds 1991] Reynolds, K.; Martin, J.; Shen, S.J.; Esaki, N.; Soda, K.; Floss, H.G. Mechanistic studies of two amino acid racemases of broad substrate specificity from Pseudomonas striata and Aeromonas caviae (1991), J. Basic Microbiol., 31, 177-188.
[Inagaki 1984] Inagaki, K.; Tanizawa, K.; Tanaka, H.; Soda, K. Purification and properties of amino acid racemase from Aeromonas punctata subsp. caviae (1984), Prog. Clin. Biol. Res., 144A, 355-363.
[Adams 1972] Adams, E. Amino acid racemases and epimerases (1972), The Enzymes, 3rd Ed. (Boyer, P. D. , ed. ), 6, 479-507.
[Strisovsky 2005] Strisovsky, K.; Jiraskova, J.; Mikulova, A.; Rulisek, L.; Konvalinka, J. Dual substrate and reaction specificity in mouse serine racemase: identification of high-affinity dicarboxylate substrate and inhibitors and analysis of the beta-eliminase activity (2005), Biochemistry, 44, 13091-13100.
[Strisovsky 2003] Strisovsky, K.; Jiraskova, J.; Barinka, C.; Majer, P.; Rojas, C.; Slusher, B.S.; Konvalinka, J. Mouse brain serine racemase catalyzes specific elimination of L-serine to pyruvate (2003), FEBS Lett., 535, 44-48.
[Foltyn 2005] Foltyn, V.N.; Bendikov, I.; De Miranda, J.; Panizzutti, R.; Dumin, E.; Shleper, M.; Li, P.; Toney, M.D.; Kartvelishvily, E.; Wolosker, H. Serine racemase modulates intracellular D-serine levels through an alpha,beta-elimination activity (2005), J. Biol. Chem., 280, 1754-1763.
[Neidle 2002] Neidle, A.; Dunlop, D.S. Allosteric regulation of mouse brain serine racemase (2002), Neurochem. Res., 27, 1719-1724.
[Nagayoshi 2005] Nagayoshi, C.; Ishibashi, M.; Kita, Y.; Matsuoka, M.; Nishimoto, I.; Tokunaga, M. Expression, refolding and characterization of human brain serine racemase in Escherichia coli with N-terminal His-tag (2005), Protein Pept. Lett., 12, 487-490.
[Kino 2007] Kino, K.; Sato, M.; Yoneyama, M.; Kirimura, K. Synthesis of DL-tryptophan by modified broad specificity amino acid racemase from Pseudomonas putida IFO 12996 (2007), Appl. Microbiol. Biotechnol., 73, 1299-1305.
[Sakai 2006] Sakai, A.; Xiang, D.F.; Xu, C.; Song, L.; Yew, W.S.; Raushel, F.M.; Gerlt, J.A. Evolution of enzymatic activities in the enolase superfamily: N-succinylamino acid racemase and a new pathway for the irreversible conversion of D- to L-amino acids (2006), Biochemistry, 45, 4455-4462.
[Matsui 2009] Matsui, D.; Oikawa, T.; Arakawa, N.; Osumi, S.; Lausberg, F.; Staebler, N.; Freudl, R.; Eggeling, L. A periplasmic, pyridoxal-5-phosphate-dependent amino acid racemase in Pseudomonas taetrolens (2009), Appl. Microbiol. Biotechnol., 83, 1045-1054.
[Pozo-Dengra 2009a] Pozo-Dengra, J.; Martinez-Rodriguez, S.; Contreras, L.M.; Prieto, J.; Andujar-Sanchez, M.; Clemente-Jimenez, J.M.; Las Heras-Vazquez, F.J.; Rodriguez-Vico, F.; Neira, J.L. Structure and conformational stability of a tetrameric thermostable N-succinylamino acid racemase (2009), Biopolymers, 91, 757-772.
[Würges 2009] Würges, K.; Petrusevska, K.; Serci, S.; Wilhelm, S.; Wandrey, C.; Seidel-Morgenstern, A.; Elsner, M.; Lütz, S. Enzyme-assisted physicochemical enantioseparation processes: Part I. Production and characterization of a recombinant amino acid racemase (2009), J. Mol. Catal. B, 58, 10-16.
[Pozo-Dengra 2009b] Pozo-Dengra, J.; Martínez-Gómez, A.; Martínez-Rodríguez, S.; Clemente-Jiménez, J.; Rodríguez-Vico, F.; Heras-Vázquez, F. Racemization study on different N-acetylamino acids by a recombinant N-succinylamino acid racemase from Geobacillus kaustophilus CECT4264 (2009), Process Biochem., 44, 835-841.
[Wang 2011] Wang, L.; Ota, N.; Romanova, E.V.; Sweedler, J.V. A novel pyridoxal 5'-phosphate-dependent amino acid racemase in the Aplysia californica central nervous system (2011), J. Biol. Chem., 286, 13765-13774.
[Kawakami 2015] Kawakami, R.; Ohmori, T.; Sakuraba, H.; Ohshima, T. Identification of a novel amino acid racemase from a hyperthermophilic archaeon Pyrococcus horikoshii OT-3 induced by D-amino acids (2015), Amino Acids, 47, 1579-1587 .
[Kawakami 2017] Kawakami, R.; Sakuraba, H.; Ohmori, T.; Ohshima, T. First characterization of an archaeal amino acid racemase with broad substrate specificity from the hyperthermophile Pyrococcus horikoshii OT-3 (2017), J. Biosci. Bioeng., 124, 23-27 .
[Miyamoto 2017] Miyamoto, T.; Katane, M.; Saitoh, Y.; Sekine, M.; Homma, H. Identification and characterization of novel broad-spectrum amino acid racemases from Escherichia coli and Bacillus subtilis (2017), Amino Acids, 49, 1885-1894 .
[Payoungkiattikun 2015] Payoungkiattikun, W.; Okazaki, S.; Nakano, S.; Ina, A.; H-Kittikun, A.; Asano, Y. In silico identification for alpha-amino-epsilon-caprolactam racemases by using information on the structure and function relationship (2015), Appl. Biochem. Biotechnol., 176, 1303-1314 .
[Wang 2016] Wang, X.; Yang, L.; Cao, W.; Ying, H.; Chen, K.; Ouyang, P. Efficient production of enantiopure D-lysine from L-lysine by a two-enzyme cascade system (2016), Catalysts, 6, 168-178 .
[Kato 2018] Kato, S.; Oikawa, T. A novel bifunctional amino acid racemase with multiple substrate specificity, malY from Lactobacillus sakei LT-13 Genome-based identification and enzymological characterization (2018), Front. Microbiol., 9, 403 .
[Kuan 2018] Kuan, Y.; Thiruvengadam, V.; Lin, J.; Liu, J.; Chen, T.; Wu, H.; Wang, W.; Chen, L. Broad-specificity amino acid racemase, a novel non-antibiotic selectable marker for transgenic plants (2018), Plant Biotechnol. Rep., 12, 27-38 .